lauryl-hydroxychlorobactene glucoside biosynthesis

Organisms with evidence: Chlorobaculum tepidum
Source: MetaCyc
The source copy stores no step order; order and directions below are inferred from shared metabolites.

Reactions in order:
1. chlorobactene + H2O => 1-hydroxychlorobactene (EC 4.2.1.131; RXN-19138)
   enzyme: chlorobactene 1,2-hydratase [Chlorobaculum tepidum], encoded by crtC (CT0301)
2. UDP-α-D-glucose + 1-hydroxychlorobactene => UDP + hydroxychlorobactene glucoside + H+ (EC 2.4.1.M32; RXN-19139)
   enzyme: hydroxychlorobactene glucosyltransferase [Chlorobaculum tepidum], encoded by cruC (Q8KB11)
3. hydroxychlorobactene glucoside + lauroyl-CoA => lauryl-hydroxychlorobactene glucoside + coenzyme A (EC 2.3.1.M48; RXN-19140)
   enzyme: hydroxychlorobactene glucoside lauroyltransferase [Chlorobaculum tepidum], encoded by cruD (Q8KDS7)

Genes (3): crtC, cruC, cruD

Identifier: PWY-7940
Pathway class: C40 Carotenoid Biosynthesis
Expected taxonomic range: Chlorobiaceae
